Organism: Bacillus subtilis subsp. subtilis str. 168
Source: Abasy Atlas
Method: natural decomposition of the regulatory network into locally independent modules

Genes:
- dnaJ: chaperone protein DnaJ
- dnaK: chaperone protein DnaK
- groL
- groS
- grpE: heat shock protein GrpE
- hrcA: heat-inducible transcription repressor HrcA
- mtaB
- prmA: ribosomal protein L11 methyltransferase
- rsmE

Regulatory module: Module M101: protein folding
Enriched processes: protein folding (GO:0006457, q = 4.5e-07); response to heat (GO:0009408, q = 4.1e-02)
